Pathway: chorismate biosynthesis
Organism: Salinibacter ruber (strain DSM 13855 / M31)

Class: Metabolic intermediate biosynthesis

Sub-pathway: chorismate from D-erythrose 4-phosphate and phosphoenolpyruvate
Step 2 of 7: 3-dehydroquinate synthase, gene aroB (SRU_1526), UniProt Q2S2D3, EC 4.2.3.4
  7-phospho-2-dehydro-3-deoxy-D-arabino-heptonate = 3-dehydroquinate + phosphate [RHEA:21968]
  Cofactors: Co(2+), Zn(2+), NAD(+)
  Location: Cytoplasm
  Function: Catalyzes the conversion of 3-deoxy-D-arabino-heptulosonate 7-phosphate (DAHP) to dehydroquinate (DHQ).
  Evidence for the pathway: by sequence model
Step 4 of 7: Shikimate dehydrogenase (NADP(+)), gene aroE (SRU_2277), UniProt Q2S0A0, EC 1.1.1.25
  shikimate + NADP(+) = 3-dehydroshikimate + NADPH + H(+) [RHEA:17737]
  Function: Involved in the biosynthesis of the chorismate, which leads to the biosynthesis of aromatic amino acids. Catalyzes the reversible NADPH linked reduction of 3-dehydroshikimate (DHSA) to yield shikimate (SA).
  Evidence for the pathway: by sequence model
Step 5 of 7: Shikimate kinase, gene aroK (SRU_0663), UniProt Q2S4T0, EC 2.7.1.71
  shikimate + ATP = 3-phosphoshikimate + ADP + H(+) [RHEA:13121]
  Cofactors: Mg(2+)
  Location: Cytoplasm
  Evidence for the pathway: by sequence model
Step 6 of 7: 3-phosphoshikimate 1-carboxyvinyltransferase, gene aroA (SRU_0674), UniProt Q2S4R9, EC 2.5.1.19
  3-phosphoshikimate + phosphoenolpyruvate => 5-O-(1-carboxyvinyl)-3-phosphoshikimate + phosphate [RHEA:21256]
  Location: Cytoplasm
  Function: Catalyzes the transfer of the enolpyruvyl moiety of phosphoenolpyruvate (PEP) to the 5-hydroxyl of shikimate-3-phosphate (S3P) to produce enolpyruvyl shikimate-3-phosphate and inorganic phosphate.
  Evidence for the pathway: by sequence model
Step 7 of 7: Chorismate synthase, gene aroC (SRU_2063), UniProt Q2S0W2, EC 4.2.3.5
  5-O-(1-carboxyvinyl)-3-phosphoshikimate = chorismate + phosphate [RHEA:21020]
  Cofactors: FMNH2
  Evidence for the pathway: by sequence model
